Left side:
- D-fructose 6-phosphate [D-fructofuranose 6-phosphate(2−)]: CHEBI:61527; formula C6H11O9P, charge -2; SMILES O=P([O-])([O-])OC[C@H]1OC(O)(CO)[C@@H](O)[C@@H]1O
- H2O [water]: CHEBI:15377; formula H2O, charge 0; SMILES O
Right side:
- D-fructose [D-fructofuranose]: CHEBI:37721; formula C6H12O6, charge 0; SMILES OC[C@H]1OC(O)(CO)[C@@H](O)[C@@H]1O
- phosphate [hydrogenphosphate]: CHEBI:43474; formula HO4P, charge -2; SMILES O=P([O-])([O-])O
Reaction SMILES (left to right): O=P([O-])([O-])OC[C@H]1OC(O)(CO)[C@@H](O)[C@@H]1O.[H]O[H]>>OC[C@H]1OC(O)(CO)[C@@H](O)[C@@H]1O.O=P([O-])([O-])O
Status: approved, chemically balanced.

Enzymes curated in Swiss-Prot (1 proteins, 1 organisms):
- Arabidopsis thaliana (Mouse-ear cress): SGPP, 2-deoxyglucose-6-phosphatase (Q9ZVJ5; physiological direction left-to-right; experimental; PMID:23179445)

Literature: PMID:6322944

These participants make up RHEA:28558: D-fructose 6-phosphate + H2O = D-fructose + phosphate
